shtn3 (ZFIN:ZDB-GENE-140106-61)
GO-CAM causal activity model. Organism: Danio rerio.

Annotated activities:
- shtn3 acts causally upstream of or within posterior lateral line neuromast primordium migration [PMID 31434971]